ZNF598: innate immunity interactions
Curated in InnateDB. Organism: Homo sapiens.

ZNF598 interacts with Stat3 (physical association). pull down, epithelial cell, embryonic kidney cell line, PMID 24013128